Necroptotic signaling in adaptive and innate immunity
Necroptotic signaling in adaptive and innate immunity. Jennifer V. Lu, et al. Semin Cell Dev Biol. ;0:33-39. PMC4197103, Figure 1

The activation of death receptors (TNFR1, Fas, and TRAIL), TLR3, TLR4, or the TCR can result in apoptosis or necroptosis. TNFR1 ligation to TNF leads to the assembly of complex I that can activate the canonical NF-kB pathway or the non-canonical NF-kB pathway (under cIAP depleting conditions). If CYLD deubquitinates RIPK1, then complex IIa forms and is known as a TRADD-dependent complex. Complex IIb, a TRADD-independent complex, is known as the ripoptosome. Caspase 8 cleavage of RIPK1 and RIPK3 in complexes IIa and IIb results in apoptosis. Inactive caspase 8 turns complex IIb into a RIPK1/RIPK3 necrosome. After MLKL is phosphorylated by RIPK3, necroptosis ensues. TLR3 and TLR4 activation results in the recruitment of TRIF, which recruits RIPK3 and leads to ripoptosome or necrosome formation. Currently, the necroptotic signaling mechanism that stems from TCR stimulation remains unknown.

Automatic matches of the figure's words to Homo sapiens gene names (unchecked): TNF, TLR4, FADD, TRADD, RIPK1, TLR3, TRAF2, RIPK3, CYLD, MLKL
